A pathway in Saccharomyces cerevisiae.

How the pathway is wired:
- undecaprenyl phosphate + UDP-Acetyl-D-glucosamine -> undecanyl-diphospho-GlcNAc + UMP
- undecanyl-diphospho-GlcNAc + UDP-acetylmannosamine -> undecanyl-diphospho-GlcNAc-ManNAc + UDP
- undecanyl-diphospho-GlcNAc-ManNAc + 3 CDPglycerol -> undecanyl-diphospho-GlcNAcManNAc-(P-Gol)3 + 3 CMP
- undecanyl-diphospho-GlcNAcManNAc-(P-Gol)3 + UDP-D-glucose -> undecanyl-diphospho-GlcNAc-ManNAc-(P-Gol)3(P-Gol-Glc)1 + UDP
- undecanyl-diphospho-GlcNAc-ManNAc-(P-Gol)3(P-Gol-Glc)1 => undecanyl-diphospho-GlcNAc-ManNAc-(P-Gol)3(P-Gol-Glc)n
- undecanyl-diphospho-GlcNAc-ManNAc-(P-Gol)3(P-Gol-Glc)n + peptidoglycan -> undecaprenyl phosphate + peptidoglycan-GlcNAc-ManNAc-(P-Gol)3(P-Gol-Glc)m
- undecanyl-diphospho-GlcNAc-ManNAc-(P-Gol)3(P-Gol-Glc)n + CDPglycerol -> undecanyl-diphospho-GlcNAc-ManNAc-(P-Gol)3(P-Gol)n+1(Glc)n + CMP
- glucose-1-phosphate -> glucose-6-phosphate (catalysed by (PGM2, PGM1))
- UTP + glucose-1-phosphate -> UDP-D-glucose + pyrophosphate (catalysed by (UGP1, YHL012W))
- Glycerol-3-phosphate + CTP -> CDPglycerol + pyrophosphate

Members (4): PGM2, UGP1, PGM1, YHL012W

Compounds: CTP, undecanyl-diphospho-GlcNAc-ManNAc-(P-Gol)3(P-Gol-Glc)1, UMP, undecanyl-diphospho-GlcNAc-ManNAc, 3 CMP, 3 CDPglycerol, undecanyl-diphospho-GlcNAc-ManNAc-(P-Gol)3(P-Gol)n+1(Glc)n, peptidoglycan-GlcNAc-ManNAc-(P-Gol)3(P-Gol-Glc)m, UDP, UTP, undecaprenyl phosphate, CMP, UDP-D-glucose, undecanyl-diphospho-GlcNAc, CDPglycerol, undecanyl-diphospho-GlcNAcManNAc-(P-Gol)3, Glycerol-3-phosphate, UDP-acetylmannosamine, peptidoglycan, undecanyl-diphospho-GlcNAc-ManNAc-(P-Gol)3(P-Gol-Glc)n, UDP-Acetyl-D-glucosamine, glucose-6-phosphate, pyrophosphate, glucose-1-phosphate

This is the pathway: Glycerol teichoic acid biosynthesis
Saccharomyces cerevisiae pathway, WikiPathways WP563
Classified as: classic metabolic pathway

The peptidoglycan layers of many gram-positive bacteria (such as Saccharomyces cerevisiae) are densely functionalized with anionic glycopolymers called wall teichoic acids (WTAs). These polymers play crucial roles in cell shape determination, regulation of cell division, and other fundamental aspects of gram-positive bacterial physiology. Additionally, WTAs are important in pathogenesis and play key roles in antibiotic resistance. Based on http://pathway.yeastgenome.org/biocyc/

Notes on components:
- CTP: Cytidine triphosphate
- undecanyl-diphospho-GlcNAc-ManNAc: UDP-glucosamine-mannosamine?
- 3 CMP: Cytidine monophosphate
- UDP: uridine 5'-diphosphate
- CMP: Cytidine monophosphate
- undecanyl-diphospho-GlcNAc: UDP-GlcNAc aka UDP N-acetyl-glucosamine
- CDPglycerol: Cytidine diphosphate-glycerol
- glucose-1-phosphate: Assuming closed form
References:
- Brown S et al. (2013) Wall teichoic acids of gram-positive bacteria. Annu Rev Microbiol. PMID 24024634
- Swoboda, J. G. et al. (2010) Wall teichoic acid function, biosynthesis, and inhibition. Chembiochem. PMID 19899094